Drug group: Articaine
KEGG drug group DG00805

## Class
* Neuropsychiatric agent
* DG02030  Anesthetics
* DG01675  Local anesthetic
* DG01673  Amide type local anesthetic

## Members
* D07468  Articaine (INN)
* D02991  Articaine hydrochloride (JAN/USP)

## Comment
* ATC code: N01BB08
